L-tryptophan biosynthesis in Buchnera aphidicola subsp. Acyrthosiphon pisum (strain APS) (Acyrthosiphon pisum symbiotic bacterium)

Class: Amino-acid biosynthesis

Sub-pathway: L-tryptophan from chorismate
Step 1 of 5: Anthranilate synthase component 1, gene trpE (BUpT01), UniProt Q44695, EC 4.1.3.27
  chorismate + L-glutamine = anthranilate + pyruvate + L-glutamate + H(+) [RHEA:21732]
  Cofactors: Mg(2+)
  Regulation: Feedback inhibited by tryptophan.
  Function: Part of a heterotetrameric complex that catalyzes the two-step biosynthesis of anthranilate, an intermediate in the biosynthesis of L-tryptophan. In the first step, the glutamine-binding beta subunit (TrpG) of anthranilate synthase (AS) provides the glutamine amidotransferase activity which generates ammonia as a substrate that, along with chorismate, is used in the second step, catalyzed by the large alpha subunit of AS (TrpE) to produce anthranilate. In the absence of TrpG, TrpE can synthesize anthranilate directly from chorismate and high concentrations of ammonia (By similarity).
Step 1 of 5: Anthranilate synthase component 2, gene trpG (BUpT02), UniProt Q44696, EC 4.1.3.27
  chorismate + L-glutamine = anthranilate + pyruvate + L-glutamate + H(+) [RHEA:21732]
Step 2 of 5: Anthranilate phosphoribosyltransferase, gene trpD (BU280), UniProt P57367, EC 2.4.2.18
  N-(5-phospho-beta-D-ribosyl)anthranilate + diphosphate = 5-phospho-alpha-D-ribose 1-diphosphate + anthranilate [RHEA:11768]
  Cofactors: Mg(2+)
  Function: Catalyzes the transfer of the phosphoribosyl group of 5-phosphorylribose-1-pyrophosphate (PRPP) to anthranilate to yield N-(5'-phosphoribosyl)-anthranilate (PRA).
  Evidence for the pathway: by sequence model
Step 3 of 5: Tryptophan biosynthesis protein TrpCF, gene trpC (BU279), UniProt P57366, EC 4.1.1.48, 5.3.1.24
  N-(5-phospho-beta-D-ribosyl)anthranilate = 1-(2-carboxyphenylamino)-1-deoxy-D-ribulose 5-phosphate [RHEA:21540]
  1-(2-carboxyphenylamino)-1-deoxy-D-ribulose 5-phosphate + H(+) = (1S,2R)-1-C-(indol-3-yl)glycerol 3-phosphate + CO2 + H2O [RHEA:23476]
Step 4 of 5: Tryptophan biosynthesis protein TrpCF, gene trpC (BU279), UniProt P57366, EC 4.1.1.48, 5.3.1.24
  N-(5-phospho-beta-D-ribosyl)anthranilate = 1-(2-carboxyphenylamino)-1-deoxy-D-ribulose 5-phosphate [RHEA:21540]
  1-(2-carboxyphenylamino)-1-deoxy-D-ribulose 5-phosphate + H(+) = (1S,2R)-1-C-(indol-3-yl)glycerol 3-phosphate + CO2 + H2O [RHEA:23476]
  Function: Bifunctional enzyme that catalyzes two sequential steps of tryptophan biosynthetic pathway. The first reaction is catalyzed by the isomerase, coded by the TrpF domain; the second reaction is catalyzed by the synthase, coded by the TrpC domain (By similarity).
Step 5 of 5: Tryptophan synthase alpha chain, gene trpA (BU277), UniProt P57365, EC 4.2.1.20
  (1S,2R)-1-C-(indol-3-yl)glycerol 3-phosphate + L-serine = D-glyceraldehyde 3-phosphate + L-tryptophan + H2O [RHEA:10532]
  Function: The alpha subunit is responsible for the aldol cleavage of indoleglycerol phosphate to indole and glyceraldehyde 3-phosphate.
  Evidence for the pathway: by sequence model
Step 5 of 5: Tryptophan synthase beta chain, gene trpB (BU278), UniProt Q44685, EC 4.2.1.20
  (1S,2R)-1-C-(indol-3-yl)glycerol 3-phosphate + L-serine = D-glyceraldehyde 3-phosphate + L-tryptophan + H2O [RHEA:10532]
  Cofactors: pyridoxal 5'-phosphate
